EC 4.2.3.50: (+)-alpha-santalene synthase [(2Z,6Z)-farnesyl diphosphate cyclizing] (BRENDA)
Reaction: (2Z,6Z)-farnesyl diphosphate = (+)-alpha-santalene + diphosphate
Class: Lyases > Carbon-oxygen lyases > Acting on phosphates
Synonyms: SBS
MetaCyc pathways: santalene biosynthesis I

Protein:
- SBS (B8XA41); Solanum habrochaites [Sallaud 2009]

Reaction and mechanism:
- (2Z,6Z)-farnesyl diphosphate = (+)-alpha-santalene + diphosphate (following dephosphorylation of (2Z,6Z)-farnesyl diphosphate, the (2Z,6Z)-farnesyl carbocation is converted to either the (6R)- or the (6S)-bisabolyl cations depending on the stereochemistry of the 6,1 closure. The (6R)-bisabolyl cation will then lead to the formation of (+)-alpha-santalene, while the (6S)-bisabolyl cation will give rise to (-)-endo-alpha-bergamotene and (+)-endo-beta-bergamotene. Small amounts of (-)-epi-beta-santalene are also formed from the (6R)-bisabolyl cation and small amounts of (-)-exo-alpha-bergamotene are formed from the (6S)-bisabolyl cation); Solanum habrochaites [Sallaud 2009]

Natural substrates and products:
- (2Z,6Z)-farnesyl diphosphate -> (+)-alpha-santalene + diphosphate (involved in sesquiterpene biosynthesis. The enzyme synthesizes a mixture of sesquiterpenoids from (2Z,6Z)-farnesyl diphosphate. Following dephosphorylation of (2Z,6Z)-farnesyl diphosphate, the (2Z,6Z)-farnesyl carbocation is converted to either the (6R)- or the (6S)-bisabolyl cations depending on the stereochemistry of the 6,1 closure. The (6R)-bisabolyl cation will then lead to the formation of (+)-alpha-santalene, while the (6S)-bisabolyl cation will give rise to (-)-endo-alpha-bergamotene and (+)-endo-beta-bergamotene. Small amounts of (-)-epi-beta-santalene are also formed from the (6R)-bisabolyl cation and small amounts of (-)-exo-alpha-bergamotene are formed from the (6S)-bisabolyl cation); Solanum habrochaites [Sallaud 2009]

Substrates and products:
- the enzyme is able to use neryl diphosphate and transform it into a product whose mass spectrum matches that of alpha-terpineol; Solanum habrochaites [Sallaud 2009]
- (2Z,6Z)-farnesyl diphosphate -> (+)-alpha-santalene + (+)-endo-beta-bergamotene + (-)-endo-alpha-bergamotene + (-)-exo-alpha-bergamotene + (-)-epi-beta-santalene (because (2Z,6Z)-farnesyl diphosphate is not commercially available, in vitro enzymatic assays with both (2Z,6Z)-farnesyl diphosphate synthase and and SBS recombinant proteins are conducted using isopentenyl diphosphate and dimethylallyl diphosphate as substrates. No activity with geranyl diphosphate, (2E,6E)-farnesyl diphosphate, and (2E,6E,10E)-geranylgeranyl diphosphate. Multiproduct cyclization pathway for the cyclization of (2Z,6Z)-farnesyl diphosphate to class II sesquiterpenes by SBS: following dephosphorylation of (2Z,6Z)-farnesyl diphosphate, the Z,Z-farnesyl carbocation is converted to either the (6R)- or the (6S)-bisabolyl cations depending on the stereochemistry of the 6,1 closure. The (6R)-bisabolyl cation will then lead to the formation of (+)-alpha-santalene and (-)-epi-beta-santalene, while the (6S)-bisabolyl cation will give rise to (-)-exo-alpha-bergamotene, (-)-endo-alpha-bergamotene, and (+)-endo-beta-bergamotene); Solanum habrochaites [Sallaud 2009]

Source tissue:
- leaf; Solanum habrochaites [Sallaud 2009]

Cloning:
- cloned in a bacterial expression vector with a polyhistidine tag located at the C-terminus of the protein. Expression of Z,Z-farnesyl diphosphate synthase and SBS in tobacco trichomes leads to the production of tomato class II sesquiterpenes; Solanum habrochaites [Sallaud 2009]

Names used:
- SBS; Solanum habrochaites [Sallaud 2009]

References:
[Sallaud 2009] Sallaud, C.; Rontein, D.; Onillon, S.; Jabe, F.; Duffé, P.; Giacalone, C.; Thoraval, S.; Escoffier, C.; Herbette, G.; Leonhardt, N.; Causse, M.; Tissier, A. A novel pathway for sesquiterpene biosynthesis from Z,Z-farnesyl pyrophosphate in the wild tomato Solanum habrochaites (2009), Plant Cell, 21, 301-317.